Glycerophospholipid metabolism in Leifsonia xyli subsp. xyli (strain CTCB07)

Class: Membrane lipid metabolism

Member: Glycerol-3-phosphate dehydrogenase [NAD(P)+], gene gpsA (Lxx09700), UniProt Q6AFK3, EC 1.1.1.94
  dihydroxyacetone phosphate + NADH + H(+) => sn-glycerol 3-phosphate + NAD(+) [RHEA:11092]
  dihydroxyacetone phosphate + NADPH + H(+) => sn-glycerol 3-phosphate + NADP(+) [RHEA:11096]
  Location: Cytoplasm
  Function: Catalyzes the reduction of the glycolytic intermediate dihydroxyacetone phosphate (DHAP) to sn-glycerol 3-phosphate (G3P), the key precursor for phospholipid synthesis.
  Evidence for the pathway: by sequence model
